Diverse effects of central neuropeptides on astrocytes via specific GPCRs
Central neuropeptides as key modulators of astrocyte function in neurodegenerative and neuropsychiatric disorders. Meng-jie Yang, et al. Psychopharmacology (Berl). 2025 Jun 19;242(11). PMC12578712, F2

Diverse effects of central neuropeptides on astrocytes via specific GPCRs. Astrocytes express a wide array of neuropeptide receptors, enabling central neuropeptides to finely regulate their function. For example, NPY, acting through Y1R, inhibits the release of iNOS and NO and reduces ROS production, while also stimulating its own secretion via mGluR activation. VIP and PACAP, through PAC1 receptors, promote the synthesis and release of NT-3, glutathione (GSH), ADNP, ADNF, and MIP, thereby providing neuroprotection; additionally, PACAP enhances ERK1/2 phosphorylation in a cAMP-dependent manner, leading to astrocyte proliferation and activation of GFAP gene expression. In contrast, Ang II, via AT1R, induces the release of inflammatory factors, suppresses GSH production, increases ROS generation, and triggers ferroptosis, while also promoting astrocyte growth through the activation of Src, Pyk2, and ERK1/2, and contributing to neuropsychiatric disorders via the β-arrestin2 pathway. ACE2 converts Ang II into Ang (1–7), which activates MasR to exert neuroprotective effects by downregulating p38MAPK-mediated inflammation, reducing inflammatory factor levels, and modulating astrocyte-mediated neuroinflammation through the lncRNA SNHG14/miR-223-3p/NLRP3 pathway. Moreover, orexin, acting through OXR, increases cAMP production and ERK1/2 phosphorylation while inhibiting NF-κB and MAPK pathways, thereby reducing astrocyte activation and apoptosis and alleviating neuroinflammation. GLP-1, via GLP-1R, suppresses the secretion of MMP, MCP-1, and CXCL-1, and lowers VEGF-A levels by inhibiting JAK2/STAT3 signaling to maintain BBB integrity. CCK, through CCKBR and mGluR5, elevates intracellular Ca²⁺ and ATP release, which regulates synaptic plasticity. OXT, via OXTR, inhibits the release of the NLRP3 inflammasome, thus modulating neuroinflammation, while CRH, acting through CRHR1, suppresses CXCL5 secretion by astrocytes, inhibiting synapse formation in hippocampal neurons. Finally, UCN2 promotes hippocampal synapse formation by inducing astrocytes to secrete NGF. [Created with BioRender.com]

Automatic matches of the figure's words to Homo sapiens gene names (unchecked): NPY, NLRP3, OXTR, VIP, OXT, MIP, CCK, CRH, NGF, UCN2, MTOR
